TIM23 mitochondrial inner membrane pre-sequence translocase complex, TIM17B variant
Organism: Homo sapiens
Complex Portal accession: CPX-6130
Also called: TIMM23 complex; TIM23-PAM complex; TIM23 complex; Mitochondrial inner membrane translocase complex; Inner mitochondrial membrane presequence translocase; Import inner membrane translocase

Major pre-protein translocase in the inner membrane of mitochondria, mediates the translocation of N-terminal, positively charged pre-sequence-containing proteins. TIM50 interacts with incoming pre-sequence-carrying pre-proteins as they reach the trans site of the TOM40 complex (CPX-6121). The pre-sequence translocase-associated motor (PAM) drives the completion of preprotein translocation into the matrix. Proteins in which the charged sequence is followed by a hydrophobic sorting signal are laterally transferred and inserted into the inner membrane.

Properties: Pre-proteins are directed by the intermembrane space-exposed domains of TIMM50 and TIMM23 to the protein-conducting channel of the TIM23 complex. Translocation is energetically driven by the electrical membrane potential across the inner membrane where they interact with the ATP-bound state of HSPA9. Upon ATP hydrolysis, HSPA9 tightly binds the incoming chain and is released from the TIM23 complex. Repeated HSPA9-binding cycles drive complete translocation of the precursor protein. HSPA9 is finally released upon exchange of the bound ADP for ATP, a reaction stimulated by GRPEL1/2. Membrane-bound TIMM14-TIMM16 regulates the ATPase activity of HSPA9.

Gene Ontology: TIM23 mitochondrial import inner membrane translocase complex (GO:0005744); mitochondrial inner membrane (GO:0005743); intracellular protein transport (GO:0006886); ATPase activity (GO:0016887); protein transmembrane transporter activity (GO:0008320); ATP binding (GO:0005524); mitochondrion targeting sequence binding (GO:0030943)

Components:
1. TIMM23 (Mitochondrial import inner membrane translocase subunit Tim23, UniProt O14925)
2. TIMM44 (Mitochondrial import inner membrane translocase subunit TIM44, UniProt O43615)
3. TIMM17B (Mitochondrial import inner membrane translocase subunit Tim17-B, UniProt O60830)
4. HSPA9 (Stress-70 protein, mitochondrial, UniProt P38646)
5. ROMO1 (Reactive oxygen species modulator 1, UniProt P60602)
6. TIMM50 (Mitochondrial import inner membrane translocase subunit TIM50, UniProt Q3ZCQ8)
7. GRPEL2 (GrpE protein homolog 2, mitochondrial, UniProt Q8TAA5)
8. DNAJC19 (Mitochondrial import inner membrane translocase subunit TIM14, UniProt Q96DA6)
9. TIMM21 (Mitochondrial import inner membrane translocase subunit Tim21, UniProt Q9BVV7)
10. GRPEL1 (GrpE protein homolog 1, mitochondrial, UniProt Q9HAV7)
11. PAM16 (Mitochondrial import inner membrane translocase subunit TIM16, UniProt Q9Y3D7)
12. DNAJC15 (DnaJ homolog subfamily C member 15, UniProt Q9Y5T4)

hu.MAP: huMAP3_04802.1, huMAP3_01299.1, huMAP3_08434.1
Evidence: biological system reconstruction evidence based on inference from background scientific knowledge used in manual assertion (ECO:0005547)
References: PMID 32074073, PMID 10339406